ZSWIM2 (Homo sapiens): relations recorded in Comparative Toxicogenomics Database
Gene-to-gene relations here were derived automatically, often by joining two papers through a shared chemical. They need not mean that one gene acts on the other.

ZSWIM2 is affected by Arsenic [PMID 21291286]; CGP 52608 [PMID 28238834]; benzo[a]pyrene [PMID 27901495]; lead(0) [PMID 31636367].
ZSWIM2 is in a complex with RORA.